Figure demonstrates the wide array of interactions present in the Wnt signaling cascade
Crosstalk of the Wnt/β-catenin pathway with other pathways in cancer cells. Saint-Aaron L. Morris, et al. Genes Dis. 2016 Mar;3(1):41-47. PMC4828918, F1

The figure demonstrates the wide array of interactions present in the Wnt signaling cascade. Wnt signaling prevents β-catenin phosphorylation by the GSK-3/APC/YAP-TAZ destruction complex. In addition, Wnt has been shown to promote mTOR-mediated phosphorylation of its targets, S6, S6K, and 4EBP1. Once associated with FoxM1, β-catenin undergoes nuclear translocation to promote transcription of its various target genes. One of the β-catenin target genes, Pygopus has been shown to decrease the transcription of the Notch pathway target genes. EGFR signaling can inhibit β-catenin activity by AKT-mediated phosphorylation; on the other hand, PEG3 can facilitate p53-mediated proteasomal degradation of β-catenin. Further downstream, both Wnt and Sonic Hedgehog signaling decrease Gli 2/3 and Wnt expression, respectively. Similarly, LRP1 activation and subsequent α2-macroglobulin activity decrease the expression of Wnt.

Automatic matches of the figure's words to Homo sapiens gene names (unchecked): LRP6, LRP5, CTNNB1, MTOR, EGFR, RHEB, GSK3B, AXIN1, APC, PEG3, PLAGL2, AXIN2, HES1, SHH, SMO
